Ortholog: phospholipid transfer protein
KEGG ortholog K26240
Symbol: C2CD2L, C2CD2, TMEM24

[Functional classification]
KEGG Orthology (KO) > Brite Hierarchies > Protein families: signaling and cellular processes > Transporters
Transporters > Other transporters > Accessory factors involved in transport

[Genes in model organisms]
Homo sapiens (human): C2CD2, C2CD2L
Mus musculus (house mouse): C2cd2, C2cd2l
Rattus norvegicus (rat): C2cd2l, C2cd2
Danio rerio (zebrafish): c2cd2, c2cd2l

[Cross-references]
TC: 8.A.78.1

[References]
Lees JA et al. Lipid transport by TMEM24 at ER-plasma membrane contacts regulates pulsatile insulin secretion. Science 355:355/6326/eaah6171 (2017) doi:10.1126/science.aah6171
Sun EW et al. Lipid transporter TMEM24/C2CD2L is a Ca(2+)-regulated component of ER-plasma membrane contacts in mammalian neurons. Proc Natl Acad Sci U S A 116:5775-5784 (2019) doi:10.1073/pnas.1820156116
